Klf7: innate immunity interactions
Curated in InnateDB. Organism: Mus musculus.

Klf7 interacts with Irf8 (physical association; Klf7 dna). chromatin immunoprecipitation array, macrophage, ascites, PMID 21731497